PACS1: pathway-derived functional interactions
Reactome functional interaction network. Organism: Homo sapiens.

PACS1 is functionally linked, without direction, to [same complex, shared input] AP1B1, AP1G1, AP1M1, AP1M2, AP1S1, AP1S2, AP1S3, B2M, HLA-A.